Pathway figure: NFKB pathway induces glucose import to support survival of B-cell lymphomas; autophagy prolongs survival after NFKB inhibition
Paper: Autophagy prolongs survival after NFκB inhibition in B-cell lymphomas. Thomas G Sommermann, et al. Autophagy. 2012 Feb;8(2):265-267. PMC3336079, F1

Caption: The NFκB pathway induces glucose import to support survival of B-cell lymphomas; autophagy prolongs survival after NFκB inhibition. Stimulation of NFκB by TLRs or EBV-LMP1 promotes GLUT1 translocation to the plasma membrane at two distinct points. IKKβ and PtdIns3K cooperate to activate AKT, whereas NFκB-driven transcription is essential for AKT-mediated AS160 phosphorylation. In NFκB-high, untreated lymphomas, GLUT1-mediated glucose import supports proliferation and survival. After NFκB inhibition, lymphoma cells are deprived of glucose, causing starvation-induced autophagy that delays death. When NFκB and autophagy are inhibited simultaneously, lymphoma cells die rapidly of a metabolic crisis.
